Pathway figure: Simplified model of ambient temperature signaling
Paper: Natural variants of ELF3 affect thermomorphogenesis by transcriptionally modulating PIF4-dependent auxin response genes. Anja Raschke, et al. BMC Plant Biol. 2015;15:197. PMC4535396, Fig. 5
Possible Homo sapiens genes, matched automatically to the figure's text: DET1, ELF3, COP1

Caption: Simplified model of ambient temperature signaling. ELF3 functions as a transcriptional repressor of PIF4 and integrates temperature and photoperiod information in the regulation of thermomorphogenesis. In addition, PIF4 regulation in response to temperature involves the regulatory components of the photomorphogenesis pathway DET1, COP1, and HY5 []. PIF4-mediated transcriptional regulation of target genes can be terminated by the RNA binding protein FCA, causing dissociation of PIF4 from target gene promoters []. Additional mechanisms previously shown to contribute to PIF4 regulation e.g., transcriptional regulation of target genes via the BAP/HLH/bHLH module of transcription factors []. might contribute also to the regulation of temperature responses. Other putatively involved modulators of PIF4 activity known from other biological contexts are depicted by gray dashed lines. These involve direct binding of DET1 to PIF4 [], competition of PIF4 and other transcription factors for similar binding sites [], PIF4 protein sequestration by HFR1 [] and phyB-mediated phosphorylation and degradation of PIF4 []
